Regulator: MLH1
Type: protein
Organism: Homo sapiens
Identifier: P40692
Protein name: DNA mismatch repair protein Mlh1

Targets:
MLH1 up-regulates the activity of DNA_repair (phenotype) (indirect). PMID 9500552
MLH1 is a component of MLH1/PMS1 (complex). PMID 10542278
MLH1 is a component of MLH1/PMS2 (complex). PMID 10542278